# Pcdha6
Organism: Mus musculus

Receptors in cell-cell communication lists:
Pcdha6: listed by CellChatDB v2; PCDH signalling; cell-cell contact; PMID 35253643, 32694982
Pcdhgb1: listed by NicheNet v1; predicted